Candidate Homo sapiens genes, from OCR of the figure and alias matching: C2, C1S, C4A, C6, C7, CS

Caption: The complement cascade is comprised of the Classical, Alternative, and Mannose Binding Lectin pathways. Although the activation and amplification of each pathway is unique, they all converge with cleavage of C3 into its main split products, C3a and C3b, ultimately resulting in formation of the membrane attack complex (MAC). Historically considered a critical arm of innate immunity, emerging research has implicated various complement proteins in proliferative and regenerative processes in organs including bone, marrow, liver, and connective tissues. C1q maintains appropriate turnover and clearance of cellular debris, while C4 maintains B cell tolerance, processes critical in the prevention of autoimmune disease. Hematopoietic stem cell homing, chemotaxis, engraftment, and mobilization are heavily influenced by the anaphylatoxins C3a and C5a. Additionally, they help facilitate hepatocyte protection and regeneration in mouse models of toxic and surgical injury. Limb and lens regeneration in urodele amphibians are mediated by C3 and C5, while complement proteins such as C1s, C5, C9, factor B and properdin are distributed throughout immature, developing bone and appear to be important in osteogenesis. MBL mannose-binding lectin, MASP mannose-binding lectin associated serine proteases, HSC hematopoietic stem cell
Paper: The complement cascade as a mediator of tissue growth and regeneration. Martin J. Rutkowski, et al. Inflamm Res. 2010 Nov;59(11):897-905. PMC2945462, F1
Pathway figure: Complement cascade is comprised of the Classical, Alternative, and Mannose Binding Lectin pathways
